EC 1.13.12.4: lactate 2-monooxygenase (BRENDA)
Reaction: (S)-lactate + O2 = acetate + CO2 + H2O
Class: Oxidoreductases > Acting on single donors with incorporation of molecular oxygen (oxygenases) > With incorporation of one atom of oxygen (internal monooxygenases or internal mixed-function oxidases)
Synonyms: L-lactate monooxygenase, L-lactate-2-monooxygenase, lactate monooxygenase, lactate oxidase, lactate oxidative decarboxylase, lactate oxygenase, lactic oxidase, lactic oxygenase
KEGG pathways: Pyruvate metabolism

Protein:
- Mycolicibacterium phlei, Mycolicibacterium smegmatis [Flashner 1974, Sun 1996, Muh 1994a, Muh 1994b, Murphy 1983, Durfor 1981, Choong 1981, Peters 1981, Soon 1978, Soon 1977, Sullivan 1977, Ghisla 1977, Ghisla 1976, Takemori 1975, Ghisla 1975, Averill 1975, Takemori 1974, Takemori 1973, Walsh 1973, Lockridge 1972, Walsh 1972, Sutton 1957, Muh 1994c, Choong 1975]
- strain ATCC 14468; Mycolicibacterium smegmatis [Giegel 1990]
- P21795; Mycolicibacterium smegmatis [Kean 2019]

Natural substrates and products:
- (S)-lactate + O2 -> acetate + CO2 + H2O; Mycolicibacterium smegmatis, Mycolicibacterium phlei [Flashner 1974, Sun 1996, Muh 1994a, Giegel 1990, Murphy 1983, Durfor 1981, Choong 1981, Soon 1978, Ghisla 1976, Takemori 1975, Lockridge 1972, Sutton 1957, Kean 2019]

Substrates and products:
- (S)-lactate + 2,6-dichlorophenolindophenol -> pyruvate + ? (no decarboxylation); Mycolicibacterium phlei [Takemori 1975, Takemori 1973]
- (S)-lactate + methylene blue -> pyruvate + ?; Mycolicibacterium phlei [Sutton 1957]
- (S)-lactate + O2 -> pyruvate + H2O2 (G99A-mutant, no decarboxylation); Mycolicibacterium smegmatis [Sun 1996]
- (S)-malate + O2 -> oxaloacetate + H2O2; Mycolicibacterium phlei [Takemori 1975]
- 2-hydroxy-3-butynoate + O2 -> ?; Mycolicibacterium smegmatis [Ghisla 1976]
- 2-hydroxy-3-methylvalerate + O2 -> ?; Mycolicibacterium smegmatis [Lockridge 1972]
- 2-hydroxybutyrate + O2 -> ?; Mycolicibacterium phlei [Takemori 1975]
- 2-hydroxycaproate + O2 -> ?; Mycolicibacterium phlei [Takemori 1975]
- 2-hydroxyisovalerate + O2 -> ?; Mycolicibacterium smegmatis [Lockridge 1972]
- 2-hydroxyvalerate + O2 -> ?; Mycolicibacterium phlei [Takemori 1975]
- beta-chlorolactate + electron acceptor -> pyruvate + Cl- + H2O (under anaerobic conditions); Mycolicibacterium smegmatis [Walsh 1973]
- beta-chlorolactate + O2 -> chloroacetate + CO2 + H2O; Mycolicibacterium smegmatis [Walsh 1973]
- beta-phenyl-(S)-lactate + O2 <=> ?; Mycolicibacterium smegmatis [Lockridge 1972]
- beta-phenyllactate + O2 -> ?; Mycolicibacterium phlei, Mycolicibacterium smegmatis [Takemori 1975, Lockridge 1972]
- DL-2-hydroxy-3-butynoate + O2 -> ?; Mycolicibacterium smegmatis [Ghisla 1976, Walsh 1972]
- DL-mandelate + O2 -> ?; Mycolicibacterium phlei [Takemori 1975]
- L-2-hydroxyisovalerate + O2 <=> ?; Mycolicibacterium smegmatis [Lockridge 1972]
- L-alpha-hydroxy-beta-methylvalerate + O2 <=> ?; Mycolicibacterium smegmatis [Lockridge 1972]
- L-lactate + O2 -> acetate + CO2 + H2O; Mycolicibacterium smegmatis [Muh 1994b]

Cofactors:
- FMN; Mycolicibacterium smegmatis, Mycolicibacterium phlei [Muh 1994a, Giegel 1990, Murphy 1983, Durfor 1981, Choong 1981, Peters 1981, Soon 1978, Soon 1977, Sullivan 1977, Takemori 1975, Walsh 1972, Sutton 1957, Muh 1994c]
- FMN (1 mol FMN per 44000 g enzyme); Mycolicibacterium smegmatis [Choong 1975]
- FMN (6 mol per mol protein); Mycolicibacterium phlei [Takemori 1974]
- FMN (FMN-dependent enzyme); Mycolicibacterium smegmatis [Kean 2019]
- FMN (one FMN per subunit); Mycolicibacterium smegmatis [Sun 1996]
- FMN with 5-deaza FMN the enzyme undergoes reduction by (S)-lactate but not catalytic reduction by O2; Mycolicibacterium smegmatis [Averill 1975]
- riboflavin (24% activity of that with FMN); Mycolicibacterium smegmatis [Choong 1975]

Inhibitors (-):
- (R)-lactate; Mycolicibacterium phlei [Durfor 1981]
- (R)-lactate (competitive inhibitor); Mycolicibacterium smegmatis, Mycolicibacterium phlei [Sun 1996, Takemori 1975, Takemori 1973]
- 1-Fluoro-2,4-dinitrobenzene (after 2 h at 2 mM, complete inactivation by dinitrophenylation of 2 mol of histidine residues per mol of enzyme-bound FMN, competitive inhibitors such as phosphate, nitrate and alpha-hydroxymalonate decrease the rate of inactivation); Mycolicibacterium smegmatis [Soon 1978]
- 2,3-Butanedione (90% inactivation at 50 mM after 90 min in 50 mM borate buffer, gel filtration in 50 mM phosphate buffer causes a recovery of 92% activiy); Mycolicibacterium phlei [Peters 1981]
- 2,3-epoxypropionic acid; Mycolicibacterium phlei [Sutton 1957]
- 2-Hydroxy-3-butynoate (irreversible inactivator due to a covalent modification of the bound FMN); Mycolicibacterium smegmatis [Ghisla 1976, Walsh 1972]
- 2-Hydroxy-3-butynoate (suicide substrate); Mycolicibacterium smegmatis [Sun 1996]
- 2-Methyllactate (competitive inhibitor); Mycolicibacterium smegmatis [Soon 1978]
- acetate; Mycolicibacterium phlei [Durfor 1981]
- acetate (competitive inhibitor); Mycolicibacterium smegmatis [Ghisla 1975]
- chloride; Mycolicibacterium smegmatis [Lockridge 1972]
- D-lactate (competitive); Mycolicibacterium smegmatis [Muh 1994b]
- diethyl dicarbonate (6fold molar excess with respect to enzyme-bound FMN results in 92% inactivation after 13 min, substrate and competitive inhibitors decrease the maximum extent of inactivation to a 50%, modification of histidines); Mycolicibacterium smegmatis [Soon 1977]
- fluorodintrobenzene (complete inactivation, incorporation of 1 mol dinitrophenyl per catalytic site); Mycolicibacterium smegmatis [Murphy 1983]
- formate (competitive inhibitor); Mycolicibacterium smegmatis [Ghisla 1975]
- nitrate; Mycolicibacterium smegmatis [Lockridge 1972]
- oxalate; Mycolicibacterium phlei [Durfor 1981]
- oxalate (inhibition is reversible in the absence and irreversible in the presence of light); Mycolicibacterium smegmatis [Ghisla 1975]
- oxalate transition state analog of a carbanion form of the substrate; Mycolicibacterium smegmatis [Ghisla 1977]
- oxamate (competitive inhibitor); Mycolicibacterium smegmatis [Ghisla 1975]
- p-chloromercuribenzoate (100% inhibition at 1.1 mM at pH 8 and 25°C after 30 min, excess of 2-mercaptoethanol protects); Mycolicibacterium phlei [Durfor 1981]
- Phenylglyoxal (2 equivalents per subunit are required for total inactivation, in presence of competitive inhibitors inactivation is markedly reduced); Mycolicibacterium phlei [Peters 1981]
- phosphate (competitive inhibitor); Mycolicibacterium smegmatis [Flashner 1974, Lockridge 1972]
- Tetranitromethane (20 min at pH 8.0 and 1.5 mM; rapid and irreversible inactivation at 30°C, nitration of a single tyrosine per subunit, competitive inhibitors such as acetate, (R)-lactate or oxalate protect from inactivation); Mycolicibacterium phlei [Durfor 1981]

Ki:
- 0.01 mM for oxalate; Mycolicibacterium phlei [Durfor 1981]
- 0.4 mM for nitrate; Mycolicibacterium smegmatis [Lockridge 1972]
- 10-16 mM for phosphate; Mycolicibacterium smegmatis [Lockridge 1972]
- 11 mM for acetate; Mycolicibacterium phlei [Durfor 1981]
- 23 mM for 2,3-Butanedione; Mycolicibacterium phlei [Peters 1981]
- 4 mM for (R)-lactate; Mycolicibacterium phlei [Durfor 1981]
- 4 mM for 2-methyl-lactate; Mycolicibacterium smegmatis [Soon 1978]
- 50 mM for chloride; Mycolicibacterium smegmatis [Lockridge 1972]
- 6.4 mM for 2,3-epoxypropionic acid; Mycolicibacterium phlei [Sutton 1957]

KM:
- 0.014 mM for (S)-lactate (calculated constant, G99A mutant); Mycolicibacterium smegmatis [Sun 1996]
- 0.02 mM for (S)-lactate (observed constant, G99A mutant); Mycolicibacterium smegmatis [Sun 1996]
- 0.055 mM for O2 (calculated constant, wild-type); Mycolicibacterium smegmatis [Sun 1996]
- 0.071 mM for O2 (observed constant, wild-type); Mycolicibacterium smegmatis [Sun 1996]
- 0.071 mM for O2 (wild-type); Mycolicibacterium smegmatis [Choong 1981]
- 0.44 mM for (S)-lactate (Y44F mutant); Mycolicibacterium smegmatis [Muh 1994c]
- 0.83 mM for O2 (observed constant, G99A mutant); Mycolicibacterium smegmatis [Sun 1996]
- 0.92 mM for O2 (calculated constant, G99A mutant); Mycolicibacterium smegmatis [Sun 1996]
- 1.41 mM for DL-2-hydroxy-3-butynoate; Mycolicibacterium smegmatis [Ghisla 1976]
- 10 mM for (S)-lactate (R293K mutant); Mycolicibacterium smegmatis [Muh 1994c]
- 11.3 mM for L-alpha-hydroxy-beta-methylvalerate; Mycolicibacterium smegmatis [Lockridge 1972]
- 2 mM for DL-2-hydroxy-3-butynoate; Mycolicibacterium smegmatis [Walsh 1972]
- 20 mM for (S)-lactate (H290Q mutant); Mycolicibacterium smegmatis [Muh 1994c]
- 22 mM for (S)-lactate (wild-type); Mycolicibacterium smegmatis [Sun 1996, Choong 1981, Muh 1994c]
- 22.3 mM for (S)-lactate; Mycolicibacterium smegmatis [Lockridge 1972]
- 25 mM for L-2-hydroxyisovalerate; Mycolicibacterium smegmatis [Lockridge 1972]
- 34 mM for (S)-lactate; Mycolicibacterium phlei [Takemori 1975]
- 50 mM for beta-phenyl-(S)-lactate; Mycolicibacterium smegmatis [Lockridge 1972]
- 6 mM for (S)-lactate (Y152F mutant); Mycolicibacterium smegmatis [Muh 1994c]

kcat:
- 0.0148 s-1 for (S)-lactate; Mycolicibacterium smegmatis [Sun 1996]

Specific activity:
- 13.5 µmol/min/mg; Mycolicibacterium smegmatis [Choong 1975]
- 2.65 µmol/min/mg; Mycolicibacterium phlei [Peters 1981]
- 32 µmol/min/mg; Mycolicibacterium phlei [Takemori 1975]
- 53.6 µmol/min/mg; Mycolicibacterium smegmatis [Murphy 1983, Sullivan 1977]

Variants:
- G99A ((S)-lactate binds tighter to the G99A-mutant than to wild-type); Mycolicibacterium smegmatis [Sun 1996]
- H290Q; Mycolicibacterium smegmatis [Muh 1994c]
- H290Q (the ability of L-lactate to reduce the enzyme flavin is abolished, whereas reoxidation of reduced enzyme with oxygen proceeds at a rate like that found in the wild type enzyme. Unlike the situation with wild type enzyme, where the transition state analog oxalate is bound tightly in a two-step reaction involving proton uptake from solution, the mutant enzyme binds oxalate weakly, in a single step reaction. Replacing the histidine has a significant effect on the ability of the enzyme to stabilize the flavin N(5)-sulfite adduct. Sulfite is bound at least 1000fold weaker than it is in the wild type enzyme); Mycolicibacterium smegmatis [Muh 1994b]
- K266M (the rate of reduction with (S)-lactate is decreased compared with that of the wild-type enzyme, the mutant enzyme is virtually inactive); Mycolicibacterium smegmatis [Muh 1994a, Muh 1994c]
- R293K (uncoupled reaction, no decarboxylation); Mycolicibacterium smegmatis [Muh 1994c]
- Y152F (nearly as active as wild-type); Mycolicibacterium smegmatis [Muh 1994c]
- Y44F (uncoupled reaction, no decarboxylation); Mycolicibacterium smegmatis [Muh 1994c]

Subunits:
- ? * 43072, including FMN, amino acid analysis; Mycolicibacterium smegmatis [Giegel 1990]
- hexamer (6 * 54000-57000, sedimentation velocity analysis and diffusion coefficient determination); Mycolicibacterium phlei [Takemori 1974]
- hexamer (6 * 56000, flavin and terminal amino acid analysis); Mycolicibacterium phlei [Takemori 1975]
- hexamer (6 * 58600, electron microscopic analysis); Mycolicibacterium phlei [Takemori 1975]
- octamer (8 * 43000, amino acid analysis); Mycolicibacterium smegmatis [Sun 1996]
- octamer (8 * 43655, amino acid analysis, per mol of FMN); Mycolicibacterium smegmatis [Sullivan 1977]

Molecular weight:
- 300000 Da (sucrose density gradient centrifugation); Mycolicibacterium smegmatis [Flashner 1974]
- 340000 Da (gel filtration); Mycolicibacterium phlei [Takemori 1975]
- 341000 Da (sedimentation velocity data); Mycolicibacterium smegmatis [Flashner 1974]
- 345000 Da (sedimentation-equilibrium analysis); Mycolicibacterium smegmatis [Sullivan 1977]
- 352000 Da (low speed sedimentation); Mycolicibacterium phlei [Takemori 1975]
- 370000 Da (sedimentation equilibrium analysis); Mycolicibacterium phlei [Takemori 1975]
- 43000 Da (8 * 43000, amino acid analysis); Mycolicibacterium smegmatis [Sun 1996]
- 43072 Da (? * 43072, including FMN, amino acid analysis); Mycolicibacterium smegmatis [Giegel 1990]
- 43655 Da (8 * 43655, amino acid analysis, per mol of FMN); Mycolicibacterium smegmatis [Sullivan 1977]
- 56000 Da (6 * 56000, flavin and terminal amino acid analysis); Mycolicibacterium phlei [Takemori 1975]
- 58600 Da (6 * 58600, electron microscopic analysis); Mycolicibacterium phlei [Takemori 1975]

pH optimum:
- 6; Mycolicibacterium phlei [Takemori 1975]

Thermal stability:
- 55 °C (20 min stable); Mycolicibacterium smegmatis [Soon 1977]

Stability:
- dissociation of subunits does not occur in the presence of 8 M urea and 100 mM 2-mercaptoethanol; Mycolicibacterium phlei [Takemori 1974]
- dissociation of subunits occurs in the presence of 5 M guanidine hydrochloride and 100 mM 2-mercaptoethanol; Mycolicibacterium phlei [Takemori 1974]

Storage:
- 0°C, crystalline suspension at 2-10 mg per ml for at least 6 months without loss of activity in the dark; Mycolicibacterium smegmatis [Sullivan 1977]
- 4°C, 1 M sodium acetate buffer, pH 5.7, in the dark; Mycolicibacterium smegmatis [Soon 1977]
- 4°C, 80% saturated ammonium sulfate in the dark; Mycolicibacterium phlei [Durfor 1981, Peters 1981]
- 4°C, crystalline suspension in 1 M sodium acetate buffer, pH 5.4, in the dark; Mycolicibacterium phlei [Durfor 1981]
- 5°C, crystalline suspension in ammonium sulfate, several months, no loss of activity; Mycolicibacterium phlei [Takemori 1975]

Crystal structure:
- crystallized at 4°C in hanging drops with a reservoir solution of 0.1 M sodium citrate pH 4.6, 0.4 M lithium sulfate, and 0.4 M ammonium sulfate. Structures of Mycobacterium smegmatis wild-type enzyme and a wild-type-like C203A variant at 2.1 A and 1.7 A resolution, respectively; Mycolicibacterium smegmatis [Kean 2019]

Cloning:
- expressed in Escherichia coli; Mycolicibacterium smegmatis [Sun 1996]
- expressed in Escherichia coli BL21; Mycolicibacterium smegmatis [Muh 1994a]
- mutant enzyme H290Q expressed in Escherichia coli; Mycolicibacterium smegmatis [Muh 1994b]

Names used:
- lactate monooxygenase; Mycolicibacterium smegmatis [Kean 2019]
- LMO; Mycolicibacterium smegmatis [Kean 2019]

References:
[Flashner 1974] Flashner, M.S.; Massey, V. Flavoprotein oxygenases (1974), Mol. Mech. Oxygen Activ. (Hayaishi, O., ed.) Academic Press, New York, , 245-283.
[Sun 1996] Sun, W.; Williams, C.H., Jr.; Massey, V. Site-directed mutagenesis of glycine 99 to alanine in L-lactate monooxygenase from Mycobacterium smegmatis (1996), J. Biol. Chem., 271, 17226-17233.
[Muh 1994a] Muh, U.; Massey, V.; Williams, C.H., Jr. Lactate Monooxygenase. I. Expression of the mycobacterial gene in Escherichia coli and site-directed mutagenesis of lysine 266 (1994), J. Biol. Chem., 269, 7982-7988.
[Muh 1994b] Muh, U.; Williams, C.H., Jr.; Massey, V. Lactate monooxygenase. II. Site-directed mutagenesis of the postulated active site base histidine 290 (1994), J. Biol. Chem., 269, 7989-7993.
[Giegel 1990] Giegel, D.A.; Williams, C.H.; Massey, V. L-Lactate 2-monooxygenase from Mycobacterium smegmatis. Cloning, nucleotide sequence, and primary structure homology within an enzyme family (1990), J. Biol. Chem., 265, 6626-6632.
[Murphy 1983] Murphy, C.J.; Shepherd, M.G.; Sullivan, P.A. Chemical modification of L-lactate 2-monooxygenase with fluorodinitrobenzene: evidence for two essential histidine residues (1983), Biochemistry, 22, 1665-1669.
[Durfor 1981] Durfor, C.N.; Cromartie, T.H. Inactivation of L-lactate monooxygenase by nitration with tetranitromethane (1981), Arch. Biochem. Biophys., 210, 710-716.
[Choong 1981] Choong, Y.S.; Massey, V. Studies on lactate oxidase substituted with synthetic flavins. Iso-FMN lactate oxidase (1981), J. Biol. Chem., 256, 8671-8678.
[Peters 1981] Peters, R.G.; Jones, W.C.; Cromartie, T.H. Inactivation of L-lactate monooxygenase with 2,3-butanedione and phenylglyoxal (1981), Biochemistry, 20, 2564-2571.
[Soon 1978] Soon, C.Y.; Sheperd, M.G.; Sullivan, P.A. Inactivation and modification of lactate oxidase with fluorodinitrobenzene (1978), Biochem. J., 173, 255-262.
[Soon 1977] Soon, C.Y.; Sheperd, M.G.; Sullivan, P.A. Modification of lactate oxidase with diethyl pyrocarbonate. Evidence for an active-site histidine residue (1977), Biochem. J., 165, 385-393.
[Sullivan 1977] Sullivan, P.A.; Soon, C.Y.; Schreurs, W.J.; Cutfield, J.F.; Sheperd, M.G. The structure of L-lactate oxidase from Mycobacterium smegmatis (1977), Biochem. J., 165, 375-383.
[Ghisla 1977] Ghisla, S.; Massey, V. Studies on the mechanism of action of the flavoenzyme lactate oxidase. Proton uptake and release during the binding of transition state analogs (1977), J. Biol. Chem., 252, 6729-6735.
[Ghisla 1976] Ghisla, S.; Ogata, H.; Massey, V.; Schonbrunn, A.; Abeles, R.H.; Walsh, C.T. Kinetic studies on the inactivation of L-lactate oxidase by [the acetylenic suicide substrate] 2-hydroxy-3-butynoate (1976), Biochemistry, 15, 1791-1797.
[Takemori 1975] Takemori, S.; Katagiri, M. Lactate oxygenase of Mycobacterium phlei (1975), Methods Enzymol., 41B, 329-333.
[Ghisla 1975] Ghisla, S.; Massey, V. Mechanism of inactivation of the flavoenzyme lactate oxidase by oxalate (1975), J. Biol. Chem., 250, 577-584.
[Averill 1975] Averill, B.A.; Schonbrunn, A.; Abeles, R.H.; Weinstock, L.T.; Cheng, C.C.; Fisher, J.; Spencer, R.; Walsh, C. Studies on the mechanism of Mycobacterium smegmatis L-lactate oxidase. 5-Deazaflavin mononucleotide as a coenzyme analogue (1975), J. Biol. Chem., 250, 1603-1605.
[Takemori 1974] Takemori, S.; Tajima, H.; Kawahara, F.; Nakai, Y.; Katagiri, M. A lactate oxygenase from Mycobacterium phlei. 3. Evidence for the subunit structure (1974), Arch. Biochem. Biophys., 160, 289-303.
[Takemori 1973] Takemori, S.; Nakai, Y.; Nakazawa, K.; Katagiri, M. A lactate oxygenase from Mycobacterium phlei. II. Spectral characteristics in aerobic and anaerobic reactions (1973), Arch. Biochem. Biophys., 154, 137-146.
[Walsh 1973] Walsh, C.; Lockridge, O.; Massey, V.; Abeles, R. Studies on the mechanism of action of the flavoenzyme lactate oxidase. Oxidation and elimination with beta-chlorolactate (1973), J. Biol. Chem., 248, 7049-7054.
[Lockridge 1972] Lockridge, O.; Massey, V.; Sullivan, P.A. Mechanism of action of the flavoenzyme lactate oxidase (1972), J. Biol. Chem., 247, 8097-8106.
[Walsh 1972] Walsh, C.T.; Schonbrunn, A.; Lockridge, O.; Massey, V.; Abeles, R.H. Inactivation of a flavoprotein, lactate oxidase, by an acetylenic substrate (1972), J. Biol. Chem., 247, 6004-6006.
[Sutton 1957] Sutton, W.B. Mechanism of action and crytallization of lactic oxidative decarboxylase from Mycobacterium phlei (1957), J. Biol. Chem., 226, 395-405.
[Muh 1994c] Muh, U.; Williams, C.H., Jr.; Massey, V. Lactate monooxygenase. III. Additive contributions of active site residues to catalytic efficiency and stabilization of an anionic transition state (1994), J. Biol. Chem., 269, 7994-8000.
[Choong 1975] Choong, Y.S.; Shepherd, M.G.; Sullivan, P.A. Preparation of the lactate oxidase apoenzyme and studies on the binding of flavin mononucleotide to the apoenzyme (1975), Biochem. J., 145, 37-45.
[Kean 2019] Kean, K.M.; Karplus, P.A. Structure and role for active site lid of lactate monooxygenase from Mycobacterium smegmatis (2019), Protein Sci., 28, 135-149 .